LysW-gamma-L-lysine (cpd21129) in ModelSEED biochemistry

formula C11H20N3O5R, charge 0; SMILES *[NH2+][C@@H](CCC(=O)N[C@@H](CCCC[NH3+])C(=O)[O-])C(=O)[O-]

Synonyms: C-terminal-gamma-L-glutamyl-L-lysine group; LysW-L-lysine; an [amino-group carrier protein]-C-terminal-[gamma-(L-lysyl)-L-glutamate]

KEGG C19889; MetaCyc LysW-L-lysine; ChEBI 78526

Formed in:
- L-Glutamate + LysW-gamma-L-alpha-aminoadipate 6-semialdehyde <=> 2-Oxoglutarate + LysW-gamma-L-lysine (rxn16620, EC 2.6.1.-, 2.6.1.ah)
Consumed in:
- H2O + LysW-gamma-L-lysine <=> L-Lysine + alpha-Aminoadipate carrier protein LysW (rxn16621, EC 3.5.1.ai)